Organism: Homo sapiens

Regulation collected from pathway and interaction resources:
[this gene product] ([this gene product]) activates [this gene product] [HINT, Kinexus, PhosphoSite, SIGNOR, dbPTM, iPTMnet; PMID 16216881, 25589925, 28926338, 31108049, 18691976, 16628004, 14976552, 17081983, 18669648, 19369195, 19690332]
E2F1 (Transcription factor E2F1) activates [this gene product] [ACSN, SPIKE; PMID 16144839, 18319725]
E2F2 (Transcription factor E2F2) activates [this gene product] [ACSN, SPIKE; PMID 16144839, 18319725]
E2F3 (Transcription factor E2F3) activates [this gene product] [ACSN, SPIKE; PMID 16144839, 18319725]
STK11 (Serine/threonine-protein kinase STK11) activates [this gene product] [Kinexus, PhosphoNetworks, PhosphoSite, SIGNOR, iPTMnet, phosphoELM; PMID 14976552, 16216881]
AR (Androgen receptor) regulates transcription of [this gene product] [HTRIdb; PMID 20610535]
FOXP3 (Forkhead box protein P3) regulates transcription of [this gene product] [HTRIdb; PMID 20554955]
Phosphorylation at Thr56 by [this gene product] [KEA, PhosphoSite; PMID 16216881]
Phosphorylation at Tyr163 by [this gene product] [KEA, PhosphoSite; PMID 16216881]
Phosphorylation at Thr167 by [this gene product] [KEA, PhosphoSite, RLIMS-P, SIGNOR, phosphoELM; PMID 16216881, 23922895, 26431963]; STK11 [KEA, PhosphoNetworks, PhosphoSite, SIGNOR, phosphoELM; PMID 14976552, 16216881]
Phosphorylation at Ser171 by [this gene product] [KEA, PhosphoSite, SIGNOR; PMID 16216881]
Phosphorylation at Ser253 by [this gene product] [KEA, PhosphoSite; PMID 16216881]
Phosphorylation at Ser336 by [this gene product] [HPRD, KEA, PhosphoSite, phosphoELM; PMID 16216881]
Phosphorylation at Ser343 by [this gene product] [KEA, PhosphoSite; PMID 16216881]
Phosphorylation at Ser356 by [this gene product] [HPRD, KEA, PhosphoSite, SIGNOR; PMID 16216881]
Phosphorylation at Tyr367 by [this gene product] [PhosphoSite]
Phosphorylation at Thr387 by [this gene product] [PhosphoSite]
Phosphorylation at Ser391 by [this gene product] [KEA, PhosphoSite, SIGNOR; PMID 16216881]
Phosphorylation at Thr398 by [this gene product] [KEA, PhosphoSite, SIGNOR; PMID 16216881]
Phosphorylation at Ser405 by [this gene product] [PhosphoSite]
Phosphorylation at Ser407 by [this gene product] [KEA, PhosphoSite, SIGNOR; PMID 16216881]
Phosphorylation at Thr409 by [this gene product] [PhosphoSite]
Phosphorylation at Ser431 by [this gene product] [HPRD, KEA, PhosphoSite, SIGNOR, phosphoELM; PMID 16216881]
Phosphorylation at Tyr438 by [this gene product] [HPRD, PhosphoSite]
Phosphorylation at Thr494 by [this gene product] [HPRD, KEA, PhosphoSite, SIGNOR; PMID 18691976, 16216881]
Phosphorylation at Ser505 by [this gene product] [HPRD, KEA, PhosphoSite, SIGNOR, phosphoELM; PMID 16216881]
Phosphorylation at Thr518 by [this gene product] [KEA; PMID 18691976]
Phosphorylation at Ser529 by [this gene product] [HPRD, KEA, PhosphoSite, SIGNOR; PMID 16216881]
Phosphorylation at Thr539 by [this gene product] [KEA, PhosphoSite, SIGNOR; PMID 16216881]
Binding partners, no direction known: BCL2L14 [IntAct, SPIKE; PMID 17280616]

Intercellular roles and location: intracellular, plasma membrane, receptor

Target: MELK
Identifier: Q14680
Protein name: Maternal embryonic leucine zipper kinase